Organism: Homo sapiens
Source: UniProt family, family

Members (4):
- KCNMB1, KCNMB2, KCNMB3, KCNMB4

Category: KCNMB (TC 8.A.14.1)